UVSSA complex alleviates MYC-driven transcription stress
The UVSSA complex alleviates MYC-driven transcription stress. Mai Sato, et al. J Cell Biol. 2021 Feb 1;220(2):e201807163. PMC7791342, F6

Summary and model of the role of UVSSA during oncogene-induced transcription stress. The UVSSA complex alleviates genomic stress during MYC-induced transcription. Whereas the role of UVSSA complex during normal RNAPII-associated transcription is not known, UVSSA is required for MYC-dependent transcription. UVSSA down-regulation during MYC-dependent transcription results in genomic stress, including aberrant RNAPII dynamics, transcription-dependent cell sickness, and activation of the ATM/CHK2 DNA damage response pathway.

Possible Homo sapiens genes, matched automatically to the figure's text: MYC, UVSSA, CHEK2, ATM
